Caption: A schematic model of HOG – signaling pathway in Hortaea werneckii. Here, HwSho1 along with HwMsb2 and HwOpy2 interact with external stimuli (changes in salinity and osmolarity) and transmits the signal to HwHog1 (MAPK) mediated pathway through HwSte11 (MAPKKK) and HwPbs2 (MAPKK). In H. werneckii, the phosphorelay (HwSln1-HwYpd1-HwSsk1) interacts with cytosolic histidine-kinase (Hwhhk7) to transmit the external signal to HwSsk2. Signals from both sensors (HwSho1 and HwSln1) converge at HwPsb2, HwPsb2 activates HwHog1. Activated HwHog1 translocates to the nucleus and interacts with osmoresponsive genes and RNA Pol II for adaptation in fluctuating and hyperosmotic environments. *May or may not interact, **genes responsible for glycerol production, protein synthesis, amino acid metabolism, lipid metabolism.
Paper: Ecology and Evolution of Marine Fungi With Their Adaptation to Climate Change. Vinit Kumar, et al. Front Microbiol. 2021;12:719000. PMC8430337, F2
Pathway figure: Ecology and Evolution of Marine Fungi With Their Adaptation to Climate Change
